MNXR201860: reaction in the MetaNetX namespace

Reaction: FMN (MNXM1364148) [side 1] + ADP (MNXM40333) [side 2] = FMN (MNXM1364148) [side 2] + ADP (MNXM40333) [side 1]
Mass and charge balanced. Transport between compartments.

The same reaction in each source database:
- Rhea 73175: FMN(out) + ADP(in) = FMN(in) + ADP(out)
